# Amelogenesis imperfecta
Organism: Homo sapiens
Source: UniProt keyword, keyword

Members (25):
ACP4, AMBN, AMELX, AMTN, CNNM4, DLX3, ENAM, FAM20A, FAM83H, GPR68, ITGB6, KLK4, LAMB3, LTBP3, MMP20, ODAPH, PEX1, PEX6, RELT, ROGDI, SLC10A7, SLC13A5, SLC24A4, SP6, WDR72